Reaction: CDP diacylglycerol L major (MNXM1092058) + 100 sn-glycerol 3-phosphate (MNXM66) = Phosphatidylglycerophosphate L major (MNXM1093951) + 100 CMP (MNXM1103302)
Not balanced or not checked.
Compounds:
- CDP diacylglycerol L major (MNXM1092058; biggM:CDPdag_LM)
- sn-glycerol 3-phosphate (MNXM66; chebi:57597), C3H7O6P, charge -2, SMILES O=P([O-])([O-])OC[C@H](O)CO
- Phosphatidylglycerophosphate L major (MNXM1093951; biggM:pglyp_LM)
- CMP (MNXM1103302; chebi:60377), C9H12N3O8P, charge -2, SMILES NC1=NC(=O)N([C@@H]2O[C@H](COP(=O)([O-])[O-])[C@@H](O)[C@H]2O)C=C1

The same reaction in each source database:
- BiGG: CMP C9H12N3O8P + H+ + 0.01 Phosphatidylglycerophosphate  L major  C4140H7424O1300P200 = Glycerol 3-phosphate + 0.01 CDP diacylglycerol  L major  C4740H8024N300O1500P200

Names: CDPdiacylglycerol:sn-glycerol-3-phosphate 3-phosphatidyltransferase

Source identifiers: BiGG CDGPTm_LM
MetaNetX MNXR155074
